Cyclic di-3',5'-adenylate (cpd31194) in ModelSEED biochemistry

formula C20H22N10O12P2, charge -2, mass 658.105; SMILES Nc1ncnc2c1ncn2[C@@H]1O[C@@H]2COP(=O)([O-])O[C@H]3[C@@H](O)[C@H](n4cnc5c(N)ncnc54)O[C@@H]3COP(=O)([O-])O[C@H]2[C@H]1O; InChIKey PDXMFTWFFKBFIN-XPWFQUROSA-L

Synonyms: 3',3'-c-di-AMP; 3',5'-cyclic di-AMP(2-); Cyclic di-AMP; c-di-AMP; cyclic di-3',5'-AMP; cyclic di-3',5'-guanylate(2-); cyclic di-adenosine monophosphate; cyclic diadenosine monophosphate

KEGG C20565; MetaCyc CPD-15225; ChEBI 71500

Formed in:
- 2 ATP <=> 2 PPi + Cyclic di-3',5'-adenylate (rxn40170, EC 2.7.7.85)
Consumed in:
- H2O + Cyclic di-3',5'-adenylate <=> H+ + 5'-O-phosphonoadenylyl-(3'->5')-adenosine (rxn45621, EC 3.1.4.f)